MIBiG BGC0001031: oocydin A

Organism: Serratia marcescens (NCBI taxon 615)
Biosynthetic class: NRPS, Type I; PKS
Locus: JX315603.1
Annotation: completeness unknown, quality questionable.

Compounds
- oocydin A: C23H31ClO8, 470.1707 Da; SMILES C/C/1=C/C/C=C(\CCC2CC(C(O2)C(/C=C(\C)/CC(=O)O)O)OC(=O)CC1OC(=O)C)/Cl; bioactivity: antifungal; database ids pubchem:15978563

Genes, in cluster order
- oocA (AFX60300.1; 285 aa, + strand): alpha/beta hydrolase. predicted role: biosynthetic, additional; domains PF00561, Abhydrolase_6
- oocB (AFX60301.1; 201 aa, + strand): efflux protein
- oocC (AFX60302.1; 249 aa, - strand): enoyl-CoA hydratase. predicted role: biosynthetic, additional; domain order ECH
- oocD (AFX60303.1; 262 aa, - strand): enoyl-CoA hydratase. predicted role: biosynthetic, additional; domain order ECH
- oocE (AFX60304.1; 420 aa, - strand): hydroxymethylglutaryl-CoA synthase. predicted role: biosynthetic; domains Chal_sti_synt_N
- oocF (AFX60305.1; 418 aa, - strand): ketosynthase. predicted role: biosynthetic; domain order PKS_KS(Trans-AT-KS)
- oocG (AFX60306.1; 83 aa, - strand): acyl carrier protein. predicted role: biosynthetic, additional; domain order PP-binding
- oocH (AFX60307.1; 121 aa, + strand): hypothetical protein
- oocI (AFX60308.1; 49 aa, + strand): hypothetical protein
- oocJ (AFX60309.1; 3652 aa, + strand): polyketide synthase. predicted role: biosynthetic; domain order PKS_DH2 - FkbH - ACP - PKS_KS(Trans-AT-KS) - Trans-AT_docking - ECH - ECH - ACP_beta - ACP_beta - PKS_KS(Trans-AT-KS) - Trans-AT_docking
- oocK (AFX60310.1; 441 aa, + strand): flavin-dependent monooxygenase. predicted role: biosynthetic, additional; domains FMO-like, Pyr_redox_2
- oocL (AFX60311.1; 2370 aa, + strand): polyketide synthase. predicted role: biosynthetic; domain order PKS_PP - PKS_KS(Trans-AT-KS) - Trans-AT_docking - ACP_beta - ACP_beta - PKS_KS(Trans-AT-KS) - Trans-AT_docking - PKS_KR - PKS_PP
- oocM (AFX60312.1; 377 aa, + strand): flavin-dependent monooxygenase. predicted role: other
- oocN (AFX60313.1; 6539 aa, + strand): polyketide synthase. predicted role: biosynthetic; domain order PKS_KS(Trans-AT-KS) - PKS_PP - PKS_KS(Trans-AT-KS) - Trans-AT_docking - PKS_KR - PP-binding - PKS_KS(Trans-AT-KS) - Trans-AT_docking - PKS_DH2 - PS - PKS_KR - PP-binding - PKS_KS(Trans-AT-KS) - Trans-AT_docking - PKS_DH2 - PKS_KR - PKS_PP - PKS_PP - PKS_KS(Trans-AT-KS) - Trans-AT_docking - PP-binding - PKS_KS(Trans-AT-KS)
- oocO (AFX60314.1; 89 aa, + strand): acyl carrier protein. predicted role: biosynthetic, additional; domain order PP-binding
- oocP (AFX60315.1; 389 aa, + strand): hypothetical protein
- oocQ (AFX60316.1; 119 aa, + strand): hypothetical protein
- oocR (AFX60317.1; 2265 aa, + strand): polyketide synthase. predicted role: biosynthetic; domain order PKS_KS(Trans-AT-KS) - PKS_DH2 - PKS_PP - PKS_KS(Trans-AT-KS) - Trans-AT_docking - PKS_KR
- oocS (AFX60318.1; 5282 aa, + strand): polyketide synthase. predicted role: biosynthetic; domain order cMT - ACP_beta - ACP - PKS_KS(Trans-AT-KS) - Trans-AT_docking - PKS_DH2 - PP-binding - PKS_KS(Trans-AT-KS) - Trans-AT_docking - PKS_KR - PP-binding - PKS_KS(Trans-AT-KS) - Trans-AT_docking - PKS_PP - Thioesterase - PKS_KS(Trans-AT-KS) - PP-binding - Condensation_LCL
- oocT (AFX60319.1; 277 aa, + strand): hypothetical protein
- oocU (AFX60320.1; 484 aa, + strand): flavin-dependent nitroreductase. predicted role: biosynthetic, additional
- oocV (AFX60321.1; 632 aa, + strand): acyl transferase. predicted role: biosynthetic; domain order PKS_AT - PKS_AT
- oocW (AFX60322.1; 372 aa, + strand): acyl transferase. predicted role: biosynthetic; domain order PKS_AT

References: PMID 23012376